Organism: Aeropyrum pernix (strain ATCC 700893 / DSM 11879 / JCM 9820 / NBRC 100138 / K1)

Sub-pathway: (R)-mevalonate from acetyl-CoA
Step 2 of 3: Hydroxymethylglutaryl-CoA synthase, gene APE_1873.1, UniProt Q9YAS0, EC 2.3.3.10
  acetoacetyl-CoA + acetyl-CoA + H2O => (3S)-3-hydroxy-3-methylglutaryl-CoA + CoA + H(+) [RHEA:10188]
  Function: Catalyzes the condensation of acetyl-CoA with acetoacetyl-CoA to form 3-hydroxy-3-methylglutaryl-CoA (HMG-CoA). Functions in the mevalonate (MVA) pathway leading to isopentenyl diphosphate (IPP), a key precursor for the biosynthesis of isoprenoid compounds that are building blocks of archaeal membrane lipids.
  Evidence for the pathway: by sequence model
Step 3 of 3: 3-hydroxy-3-methylglutaryl-coenzyme A reductase, gene hmgA (APE_1869), UniProt Q9YAS4, EC 1.1.1.34
  (R)-mevalonate + 2 NADP(+) + CoA = (3S)-3-hydroxy-3-methylglutaryl-CoA + 2 NADPH + 2 H(+) [RHEA:15989]

Pathway: (R)-mevalonate biosynthesis (metabolic intermediate biosynthesis) in Aeropyrum pernix (strain ATCC 700893 / DSM 11879 / JCM 9820 / NBRC 100138 / K1).
